Regulon: SahR regulon
Organism: Desulfovibrio vulgaris str. Miyazaki F
Source: RegPrecise 3
Regulator type: Transcription factor
Regulation mode: repressor
Size: 5 genes in 3 operons
Method: comparative genomics reconstruction; positions are relative to the first gene's start codon
Biological process: Methionine metabolism
Effector: S-adenosylhomocysteine
Regulator family: ArsR
Regulator locus tag: DvMF_2579
Regulog: SahR - Desulfovibrionales

Regulated operons:
- metF. Site: ATATCAAGATAGCTTGATAT at -208 (score 6.6). Genes: metF (DvMF_3034): 5,10-methylenetetrahydrofolate reductase (EC 1.5.1.20).
- sahR-ahcY. Site: AAATCAAGTTTTCTTGATGT at -103 (score 5.3). Genes: sahR (DvMF_2579): Predicted regulator of methionine metabolism, ArsR family; ahcY (DvMF_2580): Adenosylhomocysteinase (EC 3.3.1.1).
- panC-metK. Site: ATATTCGGATAACTTGATAT at -18 (score 5.4). Genes: panC (DvMF_2942): Pantoate--beta-alanine ligase (EC 6.3.2.1); metK (DvMF_2941): S-adenosylmethionine synthetase (EC 2.5.1.6).
